EC 2.1.1.251: methylated-thiol-coenzyme M methyltransferase (BRENDA)
Reaction: a [methyl-Co(III) methylated-thiol-specific corrinoid protein] + coenzyme M = methyl-CoM + a [Co(I) methylated-thiol-specific corrinoid protein]
Class: Transferases > Transferring one-carbon groups > Methyltransferases
Synonyms: 480-kDa CoM methylase, CoM methylase, DMS:CoM methyltransferase, methylthiol:coenzyme M methyltransferase, methylthiol:CoM methyltransferase, methyltransferase II, MMPA:CoM methyltransferase, MtsA
MetaCyc pathways: methanogenesis from dimethylsulfide; methanogenesis from methanethiol; methanogenesis from methylthiopropanoate

Krüer, M.; Haumann, M.; Meyer-Klaucke, W.; Thauer, R.; Dau, H. The role of zinc in the methylation of the coenzyme M thiol group in methanol:coenzyme M methyltransferase from Methanosarcina barkeri: new insights from X-ray absorption spectroscopy (2002), Eur. J. Biochem., 269, 2117-2123.
Organisms: Methanosarcina barkeri, Methanosarcina barkeri Fusaro, DSM 804, Methanosarcina barkeri Fusaro / DSM 804
Natural substrates and products: dimethylsulfide + coenzyme M -> methyl-CoM + methanethiol [Methanosarcina barkeri, Methanosarcina barkeri Fusaro, DSM 804, Methanosarcina barkeri Fusaro / DSM 804]; methanethiol + coenzyme M -> methyl-CoM + hydrogen sulfide [Methanosarcina barkeri]; methylmercaptopropionate + coenzyme M <=> methyl-CoM + mercaptopropionate [Methanosarcina barkeri]
Substrates and products: 3-methylmercapto-1-propanol + coenzyme M -> methyl-CoM + 3-mercapto-1-propanol [Methanosarcina barkeri]; a [methyl-Co(III) methylated-thiol-specific corrinoid protein] + coenzyme M -> methyl-CoM + a [Co(I) methylated-thiol-specific corrinoid protein] [Methanosarcina barkeri, Methanosarcina barkeri Fusaro, DSM 804, Methanosarcina barkeri Fusaro / DSM 804]; methanethiol + a [Co(I) methylated-thiol-specific corrinoid protein] -> a [methyl-Co(III) methylated-thiol-specific corrinoid protein] + hydrogen sulfide [Methanosarcina barkeri, Methanosarcina barkeri Fusaro, DSM 804, Methanosarcina barkeri Fusaro / DSM 804]; the methylthiol:CoM methyltransferase reaction is initiated only with the enzyme-bound corrinoid in the methylated state. CoM can demethylate, and dimethylsulfide and methylmercaptoproionate can remethylate, the corrinoid cofactor [Methanosarcina barkeri, Methanosarcina barkeri Fusaro, DSM 804, Methanosarcina barkeri Fusaro / DSM 804]
Activators (+): ATP and/or MgCl2 do not stimulate the MMPA:CoM methyltransferase reactions mediated by the purified methylthiol: CoM methyltransferase [Methanosarcina barkeri]; Ti(III) citrate (not essential activation) [Methanosarcina barkeri]
Function: metabolism (pathways of dimethylsulfide- and methanethiol-dependent CoM methylation are regulated. Stimulation of methanogenesis in cell extract is due to the inherent ability of the purified 480-kDa CoM methylase to function as a methylthiol:CoM methyltransferase. In the case of CoM methylation by trimethylamine, dimethylamine, monomethylamine, or methanol, separate proteins specific for each substrate exist) [Methanosarcina barkeri]; methylated thiol-dependent methanogenesis in cell extract is a function of the growth substrate, methanogenesis from either diethylsulfide or methylmercaptopropionate in cell extracts is coupled with the formation of methanethiol or mercaptopropionate, respectively. Consumption of methanethiol itself for methane formation also occurs. Dimethylsulfide is converted to methane by an initial demethylation which results in the formation of methanethiol. number of other compounds, including dimethylsulfoniopropionate, alanine, methionine, glycine, sarcoscine, N,N-dimethyl glycine, betaine, trimethylamine, choline, creatinine, and acetone, are not converted to methane at significant rates [Methanosarcina barkeri]; physiological function (the 480-kDa corrinoid protein functions as a CoM methylase during methanogenesis from dimethylsulfide and methylmercaptopropionate, since the monomethylamine corrinoid protein and the A isozyme of methylcobamide:CoM methyltransferase, EC 2.1.1.247, do not catalyze CoM methylation with methylated thiols) [Methanosarcina barkeri]
Source tissue: methylated thiol-dependent methanogenesis in cell extract is a function of the growth substrate [Methanosarcina barkeri]
Molecular weight: 480000 Da [Methanosarcina barkeri]
pH optimum: 7 (assay at) [Methanosarcina barkeri]
Temperature optimum: 37 °C (assay at) [Methanosarcina barkeri]
Names used: 480-kDa CoM methylase [Methanosarcina barkeri]; CoM methylase [Methanosarcina barkeri]; DMS:CoM methyltransferase [Methanosarcina barkeri]; methylthiol:CoM methyltransferase [Methanosarcina barkeri]; MMPA:CoM methyltransferase [Methanosarcina barkeri]

Paul, L.; Krzycki, J. Sequence and transcript analysis of a novel Methanosarcina barkeri methyltransferase II homolog and its associated corrinoid protein homologous to methionine synthase (1996), J. Bacteriol., 178, 6599-6607.
Organisms: Methanosarcina barkeri
Protein: mtsA (Q48924) (gene mtsA)
Reaction and mechanism: a [methyl-Co(III) methylated-thiol-specific corrinoid protein] + CoM = methyl-CoM + a [Co(I) methylated-thiol-specific corrinoid protein] (mechanism of corrinoid binding by proteins involved in methylotrophic methanogenesis)
Natural substrates and products: a [methyl-Co(III) methylated-thiol-specific corrinoid protein] + coenzyme M -> methyl-CoM + a [Co(I) methylated-thiol-specific corrinoid protein]; methanethiol + a [Co(I) methylated-thiol-specific corrinoid protein] -> a [methyl-Co(III) methylated-thiol-specific corrinoid protein] + hydrogen sulfide; methanethiol + coenzyme M -> methyl-CoM + hydrogen sulfide
Substrates and products: the 480-kDa protein is not methylated by methyltetrahydrosarcinapterin or demethylated by homocysteine. The alpha subunit, not the beta subunit, methylates the thiol of CoM
Function: evolution (the sequence of MtsA is homologous to the A and M isozymes of methylcobamide:coenzyme M methyltransferases (methyltransferase II), indicating that the alpha polypeptide is a member of the methyltransferase II family of coenzyme M methylases)
Source tissue: the mtsA transcript is most abundant in cells grown to the late log phase on acetate but barely detectable in cells grown on methanol or trimethylamine, overview
Molecular weight: 480000 Da
Cloning: gene mtsA, DNA and amino acid sequence determination and analysis, expression in Escherichia coli strain DH5alpha. The gene encoding the alpha subunit of the CoM methylase, mtsA, is 5' to the gene encoding the beta subunit, mtsB, regulated cotranscription of mtsA and mtsB
Names used: methyltransferase II; MtsA

Tallant, T.; Paul, L.; Krzycki, J. The MtsA subunit of the methylthiol:coenzyme M methyltransferase of Methanosarcina barkeri catalyses both half-reactions of corrinoid-dependent dimethylsulfide: coenzyme M methyl transfer (2001), J. Biol. Chem., 276, 4485-4493.
Organisms: Methanosarcina barkeri
Natural substrates and products: dimethylsulfide + coenzyme M -> methyl-CoM + methanethiol; methanethiol + coenzyme M -> methyl-CoM + hydrogen sulfide
Substrates and products: a [methyl-Co(III) methylated-thiol-specific corrinoid protein] + coenzyme M -> methyl-CoM + a [Co(I) methylated-thiol-specific corrinoid protein]; methanethiol + a [Co(I) methylated-thiol-specific corrinoid protein] -> a [methyl-Co(III) methylated-thiol-specific corrinoid protein] + hydrogen sulfide; MtsA acts both to demethylate dimethylsulfide and to methylate CoM using non-protein-bound cobalamin as an intermediate methyl carrier, dependence of the rate of the MtsA-catalyzed methylcobalamin:CoM methyl transfer reaction on methylcobalamin, overview. The subunit carries out both CoM methylation and DMS demethylation and can account for both corrinoid-dependent methyltransferase activities of the methylthiol:CoM methyltransferase. A model for the native methylthiol:coenzyme M methyltransferase in which MtsA mediates the methylation of corrinoid bound to MtsB with dimethylsulfide and subsequently demethylates MtsB-bound corrinoid with coenzyme M, overview
Cofactors: no corrinoid cofactor bound to the enzyme
Metals and ions: Zn2+ (one zinc atom per polypeptide)
Inhibitors (-): Dimethylsulfide (inhibits methylcobalamin:coenzyme methyl transfer by MtsA. Inhibition by dimethylsulfide is mixed with respect to methylcobalamin, but competitive with coenzyme M)
KM: kinetic analysis, overview; 5.5 mM for a [Co(I) methylated-thiol-specific corrinoid protein] (recombinant enzyme, pH 7.0, 37°C); 10.8 mM for coenzyme M (recombinant enzyme, pH 7.0, 37°C); 33 mM for Dimethylsulfide (recombinant enzyme, pH 7.0, 37°C)
Specific activity: 0.078 µmol/min/mg (purified recombinant enzyme, substrate is dimethylsulfide, pH 7.0, 37°C)
Function: physiological function (methanogenesis from dimethylsulfide requires the intermediate methylation of coenzyme M. This reaction is catalyzed by a methylthiol:coenzymeMmethyltransferase composed of two polypeptides, MtsA, which is a methylcobalamin:coenzyme M methyltransferase, and MtsB, which is homologous to a class of corrinoid proteins involved in methanogenesis. MtsA is an active methylcobalamin:coenzyme M methyltransferase, but also methylates cob(I)alamin with dimethylsulfide, yielding equimolar methylcobalamin and methanethiol)
Subunits: homodimer (2 * 41000, recombinant enzyme, SDS-PAGE)
Molecular weight: 41000 Da (2 * 41000, recombinant enzyme, SDS-PAGE); 77000 Da (recombinant enzyme, gel filtration)
pH optimum: 7 (assay at)
Temperature optimum: 22 °C (Cob(I)alamin methylation assay at); 37 °C (methylcobalamin:CoM methyltransferase activity assay at)
Cloning: gene mtsA, functional expression in Escherichia coli strain BL21(DE3)pLysS, MtsA is expressed largely in an insoluble form
Purification: recombinant MtsA solubilized from inclusion bodies after expression in Escherichia coli strain BL21(DE3)
Renaturation: recombinant enzyme from inclusion bodies harvested from cells solubilized using 6 M guanidine hydrochloride, 50 mM DTT, and 20 mM 2-mercaptoethanol. The solubilized protein is diluted 60fold with protein refolding at room temperature for 24 h in refolding buffer consisting of 500 mM Tris, pH 8.0, 1 M KCl, 10 mM DTT, 10 mM 2-mercaptoethanol, and 100 mM ZnCl2. Refolding buffers containing 500 mM guanidine hydrochloride, 33 mM CHAPS, 0.5% Triton X-100, 5 mM SDS, or 20% glycerol do not produce active methyltransferase, nor do refolding at 4°C in the optimal refolding buffer
Names used: methylthiol:coenzyme M methyltransferase; MtsA

Tallant, T.C.; Krzycki, J.A. Methylthiol:coenzyme M methyltransferase from Methanosarcina barkeri, an enzyme of methanogenesis from dimethylsulfide and methylmercaptopropionate (1997), J. Bacteriol., 179, 6902-6911.
Organisms: Methanosarcina barkeri, Methanosarcina barkeri DSM 800
Natural substrates and products: dimethylsulfide + coenzyme M -> methyl-CoM + methanethiol (the enzyme functions as a CoM methylase during methanogenesis from dimethylsulfide or methylmercaptopropionate) [Methanosarcina barkeri, Methanosarcina barkeri DSM 800]; methylmercaptopropionate + coenzyme M -> methyl-CoM + mercaptopropionate (the enzyme functions as a CoM methylase during methanogenesis from dimethylsulfide or methylmercaptopropionate) [Methanosarcina barkeri, Methanosarcina barkeri DSM 800]
Substrates and products: dimethylsulfide + coenzyme M <=> methyl-CoM + methanethiol [Methanosarcina barkeri, Methanosarcina barkeri DSM 800]; methylmercaptopropionate + coenzyme M <=> methyl-CoM + mercaptopropionate [Methanosarcina barkeri, Methanosarcina barkeri DSM 800]
Cofactors: corrinoid (the enzyme obligately requires the bound methylated corrinoid cofactor for activity. Corrinoid-dependent methyltransferases cycle between methylated corrinoid in the Co(III) redox state and the highly nucleophilic, reducing, and oxygen-sensitive Co(I) state. In the Co(II) form, these methyltransferase is inactive) [Methanosarcina barkeri]
Metals and ions: Co3+ (the enzyme obligately requires the bound methylated corrinoid cofactor for activity. Corrinoid-dependent methyltransferases cycle between methylated corrinoid in the Co(III) redox state and the highly nucleophilic, reducing, and oxygen-sensitive Co(I) state. In the Co(II) form, these methyltransferase is inactive) [Methanosarcina barkeri]; Cobalt (the enzyme obligately requires the bound methylated corrinoid cofactor for activity. Corrinoid-dependent methyltransferases cycle between methylated corrinoid in the Co(III) redox state and the highly nucleophilic, reducing, and oxygen-sensitive Co(I) state. In the Co(II) form, these methyltransferase is inactive) [Methanosarcina barkeri]
Activators (+): ATP (10 mM) and/or MgCl2 (12 mM) do not stimulate the MMPA:CoM methyltransferase reactions mediated by the purified enzyme [Methanosarcina barkeri]
KM: 10 mM for methylmercaptopropionate (pH 7.0, 37°C) [Methanosarcina barkeri]
Function: physiological function (the enzyme functions as a CoM methylase during methanogenesis from dimethylsulfide or methylmercaptopropionate) [Methanosarcina barkeri]
Source tissue: culture condition:acetate-grown cell [Methanosarcina barkeri]
Molecular weight: 480000 Da (gel filtration) [Methanosarcina barkeri]
Temperature optimum: 37 °C (assay at) [Methanosarcina barkeri]
Names used: CoM methylase [Methanosarcina barkeri]; DMS:CoM methyltransferase [Methanosarcina barkeri]; methylthiol:coenzyme M methyltransferase [Methanosarcina barkeri]; methylthiol:CoM methyltransferase [Methanosarcina barkeri]; MMPA:CoM methyltransferase [Methanosarcina barkeri]